Complex: Ppp1r1b-Sstr2 complex
Organism: Rattus norvegicus
Source: CORUM 5.0

Subunits:
1. Ppp1r1b
2. Sstr2